A biosynthetic gene cluster
Organism: Streptomyces piniterrae sp. jys28  (NCBI taxon 2571125)
Biosynthetic class: PKS, Type II aromatic (ketide length 26)
Locus: SUMB00000000.1, positions 336188-391843. Evidence linking the locus to the compound: Correlation of genomic and metabolomic data [PMID 32244447]
Annotation: completeness complete, quality high, entry retired (validation failed).

References: PMID 32244447, doi:10.7164/antibiotics.50.143

This cluster makes Heliquinomycin (MIBiG BGC0003012).

Compounds
Heliquinomycin: C33H30O17, 698.1483 Da; class Polycyclic polyketide, Monosaccharide; moieties 5,6-spiroketal, L-Cymarose, isocoumarin, naphtazarin, 2,6-dideoxysugar; SMILES CO[C@@H]1C[C@H](O[C@@H]2C3=C(O)C4=C(C(O)=C3O[C@@]22OC3=C(O)C5=C(C=C3C[C@H]2O)C=C(OC5=O)C(=O)OC)C(=O)C(OC)=CC4=O)O[C@@H](C)[C@@H]1O; structure evidence: X-ray crystallography [doi:10.7164/antibiotics.50.143]; NMR [doi:10.7164/antibiotics.50.143]; database ids npatlas:NPA000349, chemspider:9977495